A biochemical reaction

Equation:
Acyl phosphate + D-Fructose <=> Carboxylate + D-Fructose 6-phosphate

Compounds:
  Carboxylate (C00060, CO2R)
  D-Fructose 6-phosphate (C00085, C6H13O9P)
  D-Fructose (C00095, C6H12O6)
  Acyl phosphate (C02133, CH2O5PR)

Substrate-product pairs:
  D-Fructose 6-phosphate / D-Fructose (RC00017)
  Carboxylate / Acyl phosphate (RC00043)

The reaction described above: acyl-phosphate:D-fructose phosphotransferase
KEGG reaction R08406

Enzymes:
  acyl-phosphate---hexose phosphotransferase (EC 2.7.1.61)
